NDUFB2 (NADH dehydrogenase (ubiquinone) 1 beta subcomplex, 2, 8kDa)
Signalling relations curated in SPIKE. Organism: Homo sapiens.

- Member of: HP subcomplex (complex)